Pathway figure: Pharmacologic Approaches for Adapting Proteostasis in the Secretory Pathway to Ameliorate Protein Conformational Diseases
Paper: Pharmacologic Approaches for Adapting Proteostasis in the Secretory Pathway to Ameliorate Protein Conformational Diseases. Jeffery W. Kelly. Cold Spring Harb Perspect Biol. 2020 May;12(5):a034108. PMC7197434, F1

Caption: Pharmacologic stress-responsive signaling pathway activation coordinates transcription and translation of chaperone pathways and folding enzymes that resculpt the folding free energy diagram of the mutant protein-of-interest in the endoplasmic reticulum (ER), enhancing its folding and minimizing misfolding, increasing the population of the mutant protein in the folded state. Pharmacologic chaperones bind to the folded state of the mutant protein, lowering its free energy, further increasing its population. Collectively, these mechanisms of action create more folded mutant protein that can engage the trafficking machinery, leading to increased function. (Figure from ; reprinted, with permission, from Elsevier © 2008.)
